Relations of Homo sapiens SELENBP1 in Comparative Toxicogenomics Database, through Pathway Commons
Pathway Commons computed the links between genes from records about chemicals. Many just mean that two genes share a chemical or a treatment in the cited papers.

SELENBP1 catalyses a step that precedes the step catalysed by ARF1 [PMID 21034850, 23720494]; ATP7A [PMID 16397091, 17975309, 18779302, 18779306, 19205902, 21034850 and 1 more]; ATP7B [PMID 17975309, 18779302, 21242307, 23720494]; CLU [PMID 21242307, 23720494]; GLRX [PMID 23720494, 24816595]; ITGAV [PMID 23720494, 25594011]; NGB [PMID 19154338, 23720494]; PSEN1 [PMID 21239495, 23720494]; SLC11A2 [PMID 23720494, 26067577]; SLC31A1 [PMID 11391004, 12177073, 12501239, 12872841, 14976198, 15634647 and 23 more]; SLC31A2 [PMID 17944601, 23720494]; STX5 [PMID 21188142, 23720494].
SELENBP1 changes the state of A1BG [PMID 23720494, 23896426]; A2M [PMID 23720494, 23896426]; ACTG1 [PMID 15359738, 23720494]; ACY1 [PMID 15359738, 23720494]; ADRB2 [PMID 16567806, 23720494]; AFM [PMID 23720494, 23896426]; AGT [PMID 23720494, 23896426]; AHR [PMID 16675542, 29255262]; AHSG [PMID 23720494, 23896426]; AKR1A1 [PMID 15359738, 23720494]; ALB [PMID 11396981, 12434198, 14534351, 15359738, 17274600, 18393300 and 5 more]; ALDH1A1 [PMID 15359738, 23720494]; ANXA1 [PMID 14534351, 23720494]; ANXA4 [PMID 14534351, 15359738, 23720494]; ANXA5 [PMID 15359738, 23720494]; AOC1 [PMID 12072962, 23720494]; APCS [PMID 23720494, 23896426]; APLP1 [PMID 23720494, 24855651]; APLP2 [PMID 11784781, 17396163, 23720494, 24855651]; APOA1 [PMID 23720494, 23896426]; APOA2 [PMID 23720494, 23896426]; APOA4 [PMID 23720494, 23896426]; APOB [PMID 23720494, 23896426]; APOC2 [PMID 23720494, 23896426]; APOC3 [PMID 23720494, 23896426].
SELENBP1 changes the state of APOD [PMID 23720494, 23896426]; APOE [PMID 23720494, 23896426]; APOH [PMID 23720494, 23896426]; APP [PMID 7913895, 11784781, 12192006, 12572668, 15699049, 16325427 and 19 more]; ARNT [PMID 16675542, 29255262]; ATOX1 [PMID 16571664, 16873374, 22574136, 23720494, 24056613, 24469739 and 2 more]; ATP7A [PMID 10841766, 16873374, 22577880, 23720494]; ATP7B [PMID 16571664, 16632204, 16939419, 20032459, 20799727, 21084060 and 2 more]; AZGP1 [PMID 23720494, 23896426]; B2M [PMID 16513784, 17254602, 23720494]; BDNF [PMID 23135810, 23720494]; BID [PMID 21750178, 23720494]; C1QC [PMID 23720494, 23896426]; C1S [PMID 23720494, 23896426]; C3 [PMID 23720494, 23896426]; C4B [PMID 23720494, 23896426]; C4BPA [PMID 23720494, 23896426]; C5 [PMID 23720494, 23896426]; C6 [PMID 23720494, 23896426]; C8B [PMID 23720494, 23896426]; C9 [PMID 23720494, 23896426]; CAD [PMID 16675542, 29255262]; CALR [PMID 15359738, 23720494]; CASP3 [PMID 23720494, 23793354, 29115570]; CASP9 [PMID 23720494, 29115570].
SELENBP1 changes the state of CCL2 [PMID 21878375, 26860701, 29255262]; CCL5 [PMID 21878375, 21963154, 23720494, 29255262]; CCS [PMID 15736924, 21722094, 23720494, 25673218]; CD59 [PMID 12361925, 15033018, 29255262]; CFB [PMID 23720494, 23896426]; CFH [PMID 23720494, 23896426]; CFI [PMID 23720494, 23896426]; CFL1 [PMID 15359738, 23720494]; CLEC3B [PMID 23720494, 23896426]; CLIC1 [PMID 15359738, 23720494]; CLU [PMID 23720494, 23896426]; CP [PMID 16842975, 17242517, 23720494, 23896426]; CXCL8 [PMID 8969274, 10022265, 22981796, 23720494, 29255262]; CYB5R3 [PMID 15359738, 23720494]; DDT [PMID 14534351, 23720494]; EEF1A1 [PMID 14534351, 23720494]; EIF4A1 [PMID 15359738, 23720494]; EIF6 [PMID 14534351, 23720494]; ENO1 [PMID 15359738, 23720494]; ESR1 [PMID 16675542, 29255262]; F2 [PMID 23720494, 23896426]; F8 [PMID 11513607, 23720494]; FGF1 [PMID 16262243, 23720494]; FN1 [PMID 23720494, 23896426]; GAPDH [PMID 14534351, 15359738, 23720494].
SELENBP1 changes the state of GC [PMID 23720494, 23896426]; GLRA1 [PMID 16842826, 23720494]; GLRX [PMID 23720494, 24522867]; GOT1 [PMID 15359738, 23720494]; GPI [PMID 15359738, 23720494]; GSN [PMID 23720494, 23896426]; GSR [PMID 15359738, 23720494]; GSS [PMID 15359738, 23720494]; H1-5 [PMID 14534351, 23720494]; H3-4 [PMID 15964820, 29255262]; H4C1 [PMID 15964820, 29255262]; H4C11 [PMID 15964820, 29255262]; H4C12 [PMID 15964820, 29255262]; H4C13 [PMID 15964820, 29255262]; H4C14 [PMID 15964820, 29255262]; H4C15 [PMID 15964820, 29255262]; H4C16 [PMID 15964820, 29255262]; H4C2 [PMID 15964820, 29255262]; H4C3 [PMID 15964820, 29255262]; H4C4 [PMID 15964820, 29255262]; H4C5 [PMID 15964820, 29255262]; H4C6 [PMID 15964820, 29255262]; H4C8 [PMID 15964820, 29255262]; H4C9 [PMID 15964820, 29255262]; HBA1 [PMID 23720494, 23896426].
SELENBP1 changes the state of HBA2 [PMID 23720494, 23896426]; HBB [PMID 23720494, 23896426]; HDGF [PMID 14534351, 15359738, 23720494]; HEPHL1 [PMID 20685892, 23720494]; HNRNPA2B1 [PMID 15359738, 23720494]; HNRNPH1 [PMID 15359738, 23720494]; HNRNPH3 [PMID 15359738, 23720494]; HNRNPK [PMID 15359738, 23720494]; HNRNPL [PMID 15359738, 23720494]; HP [PMID 23720494, 23896426]; HPR [PMID 23720494, 23896426]; HPX [PMID 23720494, 23896426]; HRAS [PMID 10334203, 11275476, 23720494]; HRG [PMID 23720494, 23896426]; HSP90AA1 [PMID 15359738, 23720494]; HSP90B1 [PMID 14534351, 23720494]; HSPA5 [PMID 14534351, 15359738, 23720494]; HSPA8 [PMID 14534351, 15359738, 23720494]; HSPD1 [PMID 14534351, 15359738, 23720494]; HTT [PMID 17396163, 23720494]; IAPP [PMID 23720494, 23793354]; ICAM1 [PMID 18539414, 29255262]; IDH3A [PMID 15359738, 23720494]; IGFALS [PMID 23720494, 23896426]; IGH [PMID 23720494, 23896426].
SELENBP1 changes the state of IGHG1 [PMID 23720494, 23896426]; IGHG4 [PMID 23720494, 23896426]; IGHM [PMID 23720494, 23896426]; IGKV3-20 [PMID 23720494, 23896426]; IGL [PMID 23720494, 23896426]; IGLV3-21 [PMID 23720494, 23896426]; IL1B [PMID 2107032, 23720494]; IL6 [PMID 2107032, 9378980, 10022265, 21878375, 23285694, 23720494 and 2 more]; ITIH1 [PMID 23720494, 23896426]; ITIH2 [PMID 23720494, 23896426]; ITIH4 [PMID 23720494, 23896426]; KLRB1 [PMID 21429825, 23720494]; KNG1 [PMID 23720494, 23896426]; KRT1 [PMID 23720494, 23896426]; KRT10 [PMID 23720494, 23896426]; KRT2 [PMID 23720494, 23896426]; KRT8 [PMID 14534351, 23720494]; KRT9 [PMID 23720494, 23896426]; LATS1 [PMID 23720494, 35027733]; LATS2 [PMID 23720494, 35027733]; LDHA [PMID 15359738, 23720494]; LRG1 [PMID 23720494, 23896426]; LUM [PMID 23720494, 23896426]; LYAR [PMID 15359738, 23720494]; MT3 [PMID 12072966, 12911326, 15461142, 15755312, 15782327, 17389590 and 2 more].
SELENBP1 changes the state of MTF1 [PMID 22057392, 23720494]; NEIL1 [PMID 20622253, 23720494]; NEIL2 [PMID 20622253, 23720494]; NME1 [PMID 14534351, 15359738, 23720494]; P4HB [PMID 14534351, 15359738, 23720494]; PARK7 [PMID 23720494, 23792957]; PARP1 [PMID 23033007, 23720494, 29115570]; PDIA3 [PMID 14534351, 15359738, 23720494]; PEBP1 [PMID 15359738, 23720494]; PFN1 [PMID 14534351, 23720494]; PGAM1 [PMID 15359738, 23720494]; PGK1 [PMID 15359738, 23720494]; PGLYRP2 [PMID 23720494, 23896426]; PKM [PMID 15359738, 23720494]; PLAT [PMID 11681624, 23720494]; PLG [PMID 23720494, 23896426]; PON1 [PMID 23720494, 23896426]; PPBP [PMID 23720494, 23896426]; PPIA [PMID 15359738, 23720494]; PRDX1 [PMID 14534351, 15359738, 23720494]; PRDX2 [PMID 15359738, 23720494]; PRDX6 [PMID 15359738, 23720494]; PRL [PMID 6197504, 23720494, 32004626]; PRLR [PMID 6197504, 23720494]; PRNP [PMID 12482851, 12500977, 12572668, 12878182, 14519758, 14703517 and 20 more].
SELENBP1 changes the state of PSME1 [PMID 15359738, 23720494]; PTGES3 [PMID 15359738, 23720494]; PTK2 [PMID 16672322, 23720494, 25542178, 25562835]; RACK1 [PMID 15359738, 23720494]; RANBP1 [PMID 15359738, 23720494]; RPS2 [PMID 15359738, 23720494]; RPSA [PMID 15359738, 23720494]; S100A13 [PMID 16262243, 16766622, 23720494]; S100A2 [PMID 21924240, 23720494]; S100A4 [PMID 21924240, 23720494]; S100A8 [PMID 14534351, 23720494]; SCO1 [PMID 16735468, 17182746, 23720494]; SERPINA1 [PMID 23720494, 23896426]; SERPINA3 [PMID 23720494, 23896426]; SERPINA4 [PMID 23720494, 23896426]; SERPINA6 [PMID 23720494, 23896426]; SERPINA7 [PMID 23720494, 23896426]; SERPINC1 [PMID 23720494, 23896426]; SERPIND1 [PMID 23720494, 23896426]; SERPINE1 [PMID 11681624, 21280128, 23720494]; SERPINF1 [PMID 23720494, 23896426]; SERPINF2 [PMID 23720494, 23896426]; SERPING1 [PMID 23720494, 23896426]; SF3A2 [PMID 15359738, 23720494]; SFPQ [PMID 15359738, 23720494].
SELENBP1 changes the state of SNCA [PMID 22355530, 23720494]; SOD1 [PMID 10889018, 11675877, 12127151, 12237469, 12514262, 15096637 and 5 more]; SP1 [PMID 16675542, 29255262]; SRSF1 [PMID 15359738, 23720494]; STIP1 [PMID 15359738, 23720494]; SYT1 [PMID 16262243, 23720494]; TAC3 [PMID 23720494, 23875773]; TF [PMID 14534351, 15359738, 21429825, 21792595, 23720494, 23896426]; TGM2 [PMID 15964820, 29255262]; TKT [PMID 15359738, 23720494]; TNF [PMID 2107032, 23720494]; TP53 [PMID 10334203, 11275476, 16246896, 23720494]; TTR [PMID 17630783, 23720494, 23896426]; TUBB [PMID 15359738, 23720494]; UGDH [PMID 15359738, 23720494]; VIM [PMID 14534351, 23720494]; VTN [PMID 23720494, 23896426]; YWHAB [PMID 15359738, 23720494].
SELENBP1 controls consumption of methanethiol [PMID 29255262].
SELENBP1 controls production of Copper [PMID 23720494]; dimethyl sulfoxide [PMID 29255262].
SELENBP1 has its expression controlled by FGF2 [PMID 37664457]; INS [PMID 28628672]; NOG [PMID 27188386]; TGFB1 [PMID 30165855].
SELENBP1 has its state changed by OGA.
SELENBP1 is affected by 17beta-estradiol [PMID 15159206, 17912697, 20106945, 21185374, 30165855, 31614463 and 1 more]; 17beta-hydroxy-17-methylestra-4,9,11-trien-3-one [PMID 17152098]; 17beta-hydroxy-5alpha-androstan-3-one [PMID 16631469]; 2,3,7,8-tetrachlorodibenzodioxine [PMID 20106945, 26159488, 32109520]; 3-isobutyl-1-methyl-7H-xanthine [PMID 28628672]; 4,4'-sulfonyldiphenol [PMID 34186270]; 4-hydroxynon-2-enal [PMID 12419474]; Bisphenol B [PMID 34186270]; N(alpha)-methyl-L-tryptophan [PMID 31054353]; N-Nitrosopyrrolidine [PMID 32234424]; Nonylphenol [PMID 15159206]; O-methyleugenol [PMID 32234424]; Resveratrol [PMID 19167446]; Selenium [PMID 16380993]; acrolein [PMID 32699268]; acrylamide [PMID 32763439]; aflatoxin B1 [PMID 19770486, 20106945, 27153756, 32234424]; alpha phellandrene [PMID 25075043]; alpha-pinene [PMID 32699268]; androgen [PMID 16380993]; aristolochic acid A [PMID 33212167]; benzo[a]pyrene [PMID 20106945, 27901495, 32234424]; bilirubin IXalpha [PMID 20196124]; bis(2-ethylhexyl) phthalate [PMID 31163220]; bisphenol A [PMID 15159206, 22649256, 29275510, 30248606, 31675489, 32145629 and 3 more].
SELENBP1 is affected by bisphenol F [PMID 34186270]; cadmium atom [PMID 35301059]; cobalt dichloride [PMID 19376846]; coumestrol [PMID 19167446]; cyclosporin A [PMID 20106945, 25562108, 27989131]; dexamethasone [PMID 25047013, 28628672]; diethylstilbestrol [PMID 15159206]; dorsomorphin [PMID 27188386]; doxorubicin [PMID 29803840]; endosulfan [PMID 26159488]; entinostat [PMID 27188386]; enzyme inhibitor [PMID 23301498]; erlotinib hydrochloride [PMID 27720938]; estriol [PMID 15159206]; estrone [PMID 15159206]; genistein [PMID 15159206]; glycerol [PMID 36372912]; indometacin [PMID 28628672]; isoflavones [PMID 17374662]; ivermectin [PMID 32959892]; methoxychlor [PMID 15159206]; methylmercury chloride [PMID 28001369]; nickel atom [PMID 24768652, 25583101]; ozone [PMID 32699268]; paracetamol [PMID 29067470].
SELENBP1 is affected by perfluorononanoic acid [PMID 32588087]; phenylmercury acetate [PMID 26272509, 27188386]; propane-1,2-diol [PMID 36372912]; quercetin [PMID 21632981]; ribonucleotide; silicon dioxide [PMID 25895662, 28425640]; sodium arsenite [PMID 24866292, 29301061, 37682722]; sulforaphane [PMID 31838189]; sunitinib [PMID 31533062]; tanespimycin [PMID 31370342]; temozolomide [PMID 31758290]; tert-butyl hydroperoxide [PMID 12419474]; valproic acid [PMID 23179753, 25979313, 28001369, 29154799]; volatile organic compound [PMID 32699268].